Iprovalicarb: biotransformation pathway (enviPath, EAWAG-SOIL)

The metabolism of iprovalicarb in soil under aerobic conditions has been studied using the phenyl- and the valine-labelled parent substance. The investigations were performed in the dark, in a number of soils at temperatures of 20°C and with one soil at a temperature of 10°C. Under aerobic conditions in the dark iprovalicarb degraded to the final degradation product carbon dioxide. In parallel to mineralisation, bound residues were formed. Three metabolites were identified in the soil along with the parent compound and 14CO2. The major metabolites (> 10% of the applied radioactivity) were SZX 0722- carboxylic acid (M03) and PMPA M10), which were both degradable under aerobic conditions. Terephthalic acid (M23) was found as minor metabolite. Unextractable residues reached 29.5 to 33.9% of AR at study end (valine-label, day 21) and up to 27.9% of AR and 31.5% of AR (phenyl-label, 20°C, day 100 / day 365). Iprovalicarb was metabolised to the endpoint CO2 via two routes. In one route the breakdown of the molecule started with the cleavage of the amide bond between the L-valine and PMPA moieties. This led to the main metabolite PMPA (M10). The other route proceeded via oxidation of the methyl group on the phenyl ring to a carboxylic group (SZX 0722-carboxylic acid (M03)) and further oxidation.